RHEA:23284: isopentenyl-diphosphate Delta-isomerase (part 2 of 2)

Enzyme classification: EC 5.3.3.2, isopentenyl-diphosphate Delta-isomerase
Equation: isopentenyl diphosphate = dimethylallyl diphosphate
Left side:
- isopentenyl diphosphate [isopentenyl diphosphate(3−)]: CHEBI:128769; formula C5H9O7P2, charge -3; SMILES C=C(C)CCOP(=O)([O-])OP(=O)([O-])[O-]
Right side:
- dimethylallyl diphosphate [prenyl diphosphate(3−)]: CHEBI:57623; formula C5H9O7P2, charge -3; SMILES CC(C)=CCOP(=O)([O-])OP(=O)([O-])[O-]
Reaction SMILES (left to right): C=C(C)CCOP(=O)([O-])OP(=O)([O-])[O-]>>CC(C)=CCOP(=O)([O-])OP(=O)([O-])[O-]
Status: approved, chemically balanced.
Gene Ontology function: GO:0004452 isopentenyl-diphosphate delta-isomerase activity
Cross-references: M-CSA M0190; Reactome R-HSA-191382.3; EcoCyc IPPISOM-RXN; MetaCyc IPPISOM-RXN; KEGG R01123

- Methanopyrus kandleri (strain AV19 / DSM 6324 / JCM 9639 / NBRC 100938): fni, Isopentenyl-diphosphate delta-isomerase (Q8TX99; by sequence model)
- Methanoregula boonei (strain DSM 21154 / JCM 14090 / 6A8): fni, Isopentenyl-diphosphate delta-isomerase (A7IAG4; by sequence model)
- Methanosarcina acetivorans (strain ATCC 35395 / DSM 2834 / JCM 12185 / C2A): fni, Isopentenyl-diphosphate delta-isomerase (Q8TT35; by sequence model)
- Methanosarcina barkeri (strain Fusaro / DSM 804): fni, Isopentenyl-diphosphate delta-isomerase (Q46CL4; by sequence model)
- Methanosarcina mazei (strain ATCC BAA-159 / DSM 3647 / Goe1 / Go1 / JCM 11833 / OCM 88) (Methanosarcina frisia): fni, Isopentenyl-diphosphate delta-isomerase (Q8PW37; by sequence model)
- Methanothermobacter thermautotrophicus (strain ATCC 29096 / DSM 1053 / JCM 10044 / NBRC 100330 / Delta H) (Methanobacterium thermoautotrophicum): fni, Isopentenyl-diphosphate delta-isomerase (O26154; by sequence model)
- Methanothrix thermoacetophila (strain DSM 6194 / JCM 14653 / NBRC 101360 / PT) (Methanosaeta thermophila): fni, Isopentenyl-diphosphate delta-isomerase (A0B6E1; by sequence model)
- Moorella thermoacetica (strain ATCC 39073 / JCM 9320): fni, Isopentenyl-diphosphate delta-isomerase (Q2RIU8; by sequence model)
- Mus musculus (Mouse): Idi1, Isopentenyl-diphosphate Delta-isomerase 1 (P58044; by similarity); Idi2, Isopentenyl-diphosphate delta-isomerase 2 (Q8BFZ6; by similarity)
- Mycobacterium bovis (strain ATCC BAA-935 / AF2122/97): idi, Isopentenyl-diphosphate Delta-isomerase (Q7VEU0; by sequence model)
- Mycobacterium bovis (strain BCG / Pasteur 1173P2): idi, Isopentenyl-diphosphate Delta-isomerase (A1KJG2; by sequence model)
- Mycobacterium bovis (strain BCG / Tokyo 172 / ATCC 35737 / TMC 1019): idi, Isopentenyl-diphosphate Delta-isomerase (C1AP18; by sequence model)
- Mycobacterium marinum (strain ATCC BAA-535 / M): fni, Isopentenyl-diphosphate delta-isomerase (B2HGA4; by sequence model)
- Mycobacterium tuberculosis (strain ATCC 25177 / H37Ra): idi, Isopentenyl-diphosphate Delta-isomerase (A5U3A5; by sequence model)
- Mycobacterium tuberculosis (strain ATCC 25618 / H37Rv): idi, Isopentenyl-diphosphate Delta-isomerase (P9WKK5; by sequence model)
- Mycobacterium tuberculosis (strain CDC 1551 / Oshkosh): idi, Isopentenyl-diphosphate Delta-isomerase (P9WKK4; by sequence model)
- Mycobacterium ulcerans (strain Agy99): fni, Isopentenyl-diphosphate delta-isomerase (A0PL81; by sequence model)
- Mycolicibacterium gilvum (strain PYR-GCK) (Mycobacterium gilvum (strain PYR-GCK)): fni, Isopentenyl-diphosphate delta-isomerase (A4TE63; by sequence model)
- Mycolicibacterium vanbaalenii (strain DSM 7251 / JCM 13017 / BCRC 16820 / KCTC 9966 / NRRL B-24157 / PYR-1) (Mycobacterium vanbaalenii): idi, Isopentenyl-diphosphate Delta-isomerase (A1T5G2; by sequence model); fni, Isopentenyl-diphosphate delta-isomerase (A1T741; by sequence model)
- Natronomonas pharaonis (strain ATCC 35678 / DSM 2160 / CIP 103997 / JCM 8858 / NBRC 14720 / NCIMB 2260 / Gabara) (Halobacterium pharaonis): fni, Isopentenyl-diphosphate delta-isomerase (Q3IUB0; by sequence model)
- Nocardia farcinica (strain IFM 10152): fni, Isopentenyl-diphosphate delta-isomerase (Q5YXN4; by sequence model); idi, Isopentenyl-diphosphate Delta-isomerase (Q5YYB6; by sequence model)
- Nostoc sp. (strain PCC 7120 / SAG 25.82 / UTEX 2576): fni, Isopentenyl-diphosphate delta-isomerase (Q8YNH4; by sequence model)
- Oceanobacillus iheyensis (strain DSM 14371 / CIP 107618 / JCM 11309 / KCTC 3954 / HTE831): fni, Isopentenyl-diphosphate delta-isomerase (Q8EST0; by sequence model)
- Paenarthrobacter aurescens (strain TC1): idi, Isopentenyl-diphosphate Delta-isomerase (A1R1M6; by sequence model)
- Paracoccus zeaxanthinifaciens: fni, Isopentenyl-diphosphate delta-isomerase (Q8L1I4; by sequence model)
- Pectobacterium atrosepticum (strain SCRI 1043 / ATCC BAA-672) (Erwinia carotovora subsp. atroseptica): idi, Isopentenyl-diphosphate Delta-isomerase (Q6D3F5; by sequence model)
- Pelodictyon phaeoclathratiforme (strain DSM 5477 / BU-1): fni, Isopentenyl-diphosphate delta-isomerase (B4SCG2; by sequence model)
- Photobacterium profundum (strain SS9): idi, Isopentenyl-diphosphate Delta-isomerase (Q6LUX5; by sequence model)
- Photorhabdus laumondii subsp. laumondii (strain DSM 15139 / CIP 105565 / TT01) (Photorhabdus luminescens subsp. laumondii): idi2, Isopentenyl-diphosphate Delta-isomerase 2 (Q7N0A6; by sequence model); idi1, Isopentenyl-diphosphate Delta-isomerase 1 (Q7N1V4; by sequence model)
- Picrophilus torridus (strain ATCC 700027 / DSM 9790 / JCM 10055 / NBRC 100828 / KAW 2/3): fni, Isopentenyl-diphosphate delta-isomerase (Q6L1S1; by sequence model)
- Pongo abelii (Sumatran orangutan) (Pongo pygmaeus abelii): IDI1, Isopentenyl-diphosphate Delta-isomerase 1 (Q5R8R6; by similarity)
- Pseudescherichia vulneris (Escherichia vulneris): fni, Isopentenyl-diphosphate delta-isomerase (Q01335; by sequence model)
- Pyrobaculum aerophilum (strain ATCC 51768 / DSM 7523 / JCM 9630 / CIP 104966 / NBRC 100827 / IM2): fni, Isopentenyl-diphosphate delta-isomerase (Q8ZYF6; by sequence model)
- Pyrobaculum arsenaticum (strain DSM 13514 / JCM 11321 / PZ6): fni, Isopentenyl-diphosphate delta-isomerase (A4WH01; by sequence model)
- Pyrobaculum islandicum (strain DSM 4184 / JCM 9189 / GEO3): fni, Isopentenyl-diphosphate delta-isomerase (A1RTI3; by sequence model)
- Pyrobaculum neutrophilum (strain DSM 2338 / JCM 9278 / NBRC 100436 / V24Sta) (Thermoproteus neutrophilus): fni, Isopentenyl-diphosphate delta-isomerase (B1YA32; by sequence model)
- Pyrococcus abyssi (strain GE5 / Orsay): fni, Isopentenyl-diphosphate delta-isomerase (Q9UZS9; by sequence model)
- Pyrococcus furiosus (strain ATCC 43587 / DSM 3638 / JCM 8422 / Vc1): fni, Isopentenyl-diphosphate delta-isomerase (Q8U2H9; by sequence model)
- Pyrococcus horikoshii (strain ATCC 700860 / DSM 12428 / JCM 9974 / NBRC 100139 / OT-3): fni, Isopentenyl-diphosphate delta-isomerase (O58893; by sequence model)
- Rattus norvegicus (Rat): Idi1, Isopentenyl-diphosphate Delta-isomerase 1 (O35760; by similarity)
- Rhizobium rhizogenes (Agrobacterium rhizogenes): idi, Isopentenyl-diphosphate Delta-isomerase (Q9KWD1; by sequence model)
- Rhodobacter capsulatus (strain ATCC BAA-309 / NBRC 16581 / SB1003): idi, Isopentenyl-diphosphate Delta-isomerase (P26173; by sequence model)
- Rickettsia africae (strain ESF-5): fni, Isopentenyl-diphosphate delta-isomerase (C3PNP9; by sequence model)
- Rickettsia akari (strain Hartford): fni, Isopentenyl-diphosphate delta-isomerase (A8GNY6; by sequence model)
- Rickettsia bellii (strain OSU 85-389): fni, Isopentenyl-diphosphate delta-isomerase (A8GWR2; by sequence model)
- Rickettsia bellii (strain RML369-C): fni, Isopentenyl-diphosphate delta-isomerase (Q1RIK2; by sequence model)
- Rickettsia canadensis (strain McKiel): fni, Isopentenyl-diphosphate delta-isomerase (A8EYM2; by sequence model)
- Rickettsia conorii (strain ATCC VR-613 / Malish 7): fni, Isopentenyl-diphosphate delta-isomerase (Q92HM7; by sequence model)
- Rickettsia felis (strain ATCC VR-1525 / URRWXCal2) (Rickettsia azadi): fni, Isopentenyl-diphosphate delta-isomerase (Q4ULD7; by sequence model)
- Rickettsia peacockii (strain Rustic): fni, Isopentenyl-diphosphate delta-isomerase (C4K1D6; by sequence model)
- Rickettsia prowazekii (strain Madrid E): fni, Isopentenyl-diphosphate delta-isomerase (Q9ZD90; by sequence model)
- Rickettsia rickettsii (strain Iowa): fni, Isopentenyl-diphosphate delta-isomerase (B0BXY6; by sequence model)
- Rickettsia rickettsii (strain Sheila Smith): fni, Isopentenyl-diphosphate delta-isomerase (A8GSH4; by sequence model)
- Rickettsia typhi (strain ATCC VR-144 / Wilmington): fni, Isopentenyl-diphosphate delta-isomerase (Q68WS6; by sequence model)
- Roseobacter denitrificans (strain ATCC 33942 / OCh 114) (Erythrobacter sp. (strain OCh 114)) (Roseobacter denitrificans): idi, Isopentenyl-diphosphate Delta-isomerase (Q16DR2; by sequence model)
- Ruegeria pomeroyi (strain ATCC 700808 / DSM 15171 / DSS-3) (Silicibacter pomeroyi): idi, Isopentenyl-diphosphate Delta-isomerase (Q5LWT6; by sequence model)
- Saccharolobus islandicus (strain L.S.2.15 / Lassen #1) (Sulfolobus islandicus): fni, Isopentenyl-diphosphate delta-isomerase (C3MJQ6; by sequence model)
- Saccharolobus islandicus (strain M.14.25 / Kamchatka #1) (Sulfolobus islandicus): fni, Isopentenyl-diphosphate delta-isomerase (C3MZ14; by sequence model)
- Saccharolobus islandicus (strain M.16.27) (Sulfolobus islandicus): fni, Isopentenyl-diphosphate delta-isomerase (C3N063; by sequence model)
- Saccharolobus islandicus (strain M.16.4 / Kamchatka #3) (Sulfolobus islandicus): fni, Isopentenyl-diphosphate delta-isomerase (C4KJA2; by sequence model)
- Saccharolobus islandicus (strain Y.G.57.14 / Yellowstone #1) (Sulfolobus islandicus): fni, Isopentenyl-diphosphate delta-isomerase (C3N8S7; by sequence model)
- Saccharolobus islandicus (strain Y.N.15.51 / Yellowstone #2) (Sulfolobus islandicus): fni, Isopentenyl-diphosphate delta-isomerase (C3NMP1; by sequence model)
- Saccharolobus solfataricus (strain ATCC 35092 / DSM 1617 / JCM 11322 / P2) (Sulfolobus solfataricus): fni, Isopentenyl-diphosphate delta-isomerase (P95997; by sequence model)
- Saccharopolyspora erythraea (strain ATCC 11635 / DSM 40517 / JCM 4748 / NBRC 13426 / NCIMB 8594 / NRRL 2338): idi, Isopentenyl-diphosphate Delta-isomerase (A4FK76; by sequence model)
- Salmonella agona (strain SL483): idi, Isopentenyl-diphosphate Delta-isomerase (B5F5G3; by sequence model)
- Salmonella arizonae (strain ATCC BAA-731 / CDC346-86 / RSK2980): idi, Isopentenyl-diphosphate Delta-isomerase (A9MRI5; by sequence model)
- Salmonella choleraesuis (strain SC-B67): idi, Isopentenyl-diphosphate Delta-isomerase (Q57K77; by sequence model)
- Salmonella dublin (strain CT_02021853): idi, Isopentenyl-diphosphate Delta-isomerase (B5FUF2; by sequence model)
- Salmonella enteritidis PT4 (strain P125109): idi, Isopentenyl-diphosphate Delta-isomerase (B5QXG6; by sequence model)
- Salmonella gallinarum (strain 287/91 / NCTC 13346): idi, Isopentenyl-diphosphate Delta-isomerase (B5RE00; by sequence model)
- Salmonella heidelberg (strain SL476): idi, Isopentenyl-diphosphate Delta-isomerase (B4TGV9; by sequence model)
- Salmonella newport (strain SL254): idi, Isopentenyl-diphosphate Delta-isomerase (B4T534; by sequence model)
- Salmonella paratyphi A (strain AKU_12601): idi, Isopentenyl-diphosphate Delta-isomerase (B5BFK4; by sequence model)
- Salmonella paratyphi A (strain ATCC 9150 / SARB42): idi, Isopentenyl-diphosphate Delta-isomerase (Q5PL31; by sequence model)
- Salmonella paratyphi B (strain ATCC BAA-1250 / SPB7): idi, Isopentenyl-diphosphate Delta-isomerase (A9N3L5; by sequence model)
- Salmonella paratyphi C (strain RKS4594): idi, Isopentenyl-diphosphate Delta-isomerase (C0PY11; by sequence model)
- Salmonella schwarzengrund (strain CVM19633): idi, Isopentenyl-diphosphate Delta-isomerase (B4TUQ7; by sequence model)
- Salmonella typhi: idi, Isopentenyl-diphosphate Delta-isomerase (Q8Z3X9; by sequence model)
- Salmonella typhimurium (strain LT2 / SGSC1412 / ATCC 700720): idi, Isopentenyl-diphosphate Delta-isomerase (Q8ZM82; by sequence model)
- Schizosaccharomyces pombe (strain 972 / ATCC 24843) (Fission yeast): idi1, Isopentenyl-diphosphate delta-isomerase (Q10132; physiological direction left-to-right; curator inference; PMID:7744766)
- Serratia proteamaculans (strain 568): idi, Isopentenyl-diphosphate Delta-isomerase (A8GDW2; by sequence model)
- Shigella boydii serotype 18 (strain CDC 3083-94 / BS512): idi, Isopentenyl-diphosphate Delta-isomerase (B2U0Q6; by sequence model)
- Shigella boydii serotype 4 (strain Sb227): idi, Isopentenyl-diphosphate Delta-isomerase (Q31WF1; by sequence model)
- Shigella dysenteriae serotype 1 (strain Sd197): idi, Isopentenyl-diphosphate Delta-isomerase (Q32BV2; by sequence model)
- Shigella flexneri: idi, Isopentenyl-diphosphate Delta-isomerase (Q83MJ9; by sequence model)
- Shigella flexneri serotype 5b (strain 8401): idi, Isopentenyl-diphosphate Delta-isomerase (Q0T107; by sequence model)
- Shigella sonnei (strain Ss046): idi, Isopentenyl-diphosphate Delta-isomerase (Q3YXY0; by sequence model)
- Staphylococcus aureus: fni, Isopentenyl-diphosphate delta-isomerase (P58052; by sequence model)
- Staphylococcus aureus (strain COL): fni, Isopentenyl-diphosphate delta-isomerase (Q5HDL0; by sequence model)
- Staphylococcus aureus (strain JH1): fni, Isopentenyl-diphosphate delta-isomerase (A6U473; by sequence model)
- Staphylococcus aureus (strain JH9): fni, Isopentenyl-diphosphate delta-isomerase (A5IVC7; by sequence model)
- Staphylococcus aureus (strain MRSA252): fni, Isopentenyl-diphosphate delta-isomerase (Q6GE88; by sequence model)
- Staphylococcus aureus (strain MSSA476): fni, Isopentenyl-diphosphate delta-isomerase (Q6G6X4; by sequence model)
- Staphylococcus aureus (strain MW2): fni, Isopentenyl-diphosphate delta-isomerase (Q8NV55; by sequence model)
- Staphylococcus aureus (strain Mu3 / ATCC 700698): fni, Isopentenyl-diphosphate delta-isomerase (A7X5W0; by sequence model)
- Staphylococcus aureus (strain Mu50 / ATCC 700699): fni, Isopentenyl-diphosphate delta-isomerase (P65102; by sequence model)
- Staphylococcus aureus (strain N315): fni, Isopentenyl-diphosphate delta-isomerase (P99172; by sequence model)
- Staphylococcus aureus (strain NCTC 8325 / PS 47): fni, Isopentenyl-diphosphate delta-isomerase (Q2FVR9; by sequence model)
- Staphylococcus aureus (strain Newman): fni, Isopentenyl-diphosphate delta-isomerase (A6QJI7; by sequence model)
- Staphylococcus aureus (strain USA300 / TCH1516): fni, Isopentenyl-diphosphate delta-isomerase (A8Z536; by sequence model)
- Staphylococcus aureus (strain USA300): fni, Isopentenyl-diphosphate delta-isomerase (Q2FEF1; by sequence model)
- Staphylococcus aureus (strain bovine RF122 / ET3-1): fni, Isopentenyl-diphosphate delta-isomerase (Q2YYY9; by sequence model)
- Staphylococcus epidermidis (strain ATCC 12228 / FDA PCI 1200): fni, Isopentenyl-diphosphate delta-isomerase (Q8CRB6; by sequence model)
- Staphylococcus epidermidis (strain ATCC 35984 / DSM 28319 / BCRC 17069 / CCUG 31568 / BM 3577 / RP62A): fni, Isopentenyl-diphosphate delta-isomerase (Q5HLP8; by sequence model)
- Staphylococcus haemolyticus (strain JCSC1435): fni, Isopentenyl-diphosphate delta-isomerase (Q4L8K4; by sequence model)
- Staphylococcus saprophyticus subsp. saprophyticus (strain ATCC 15305 / DSM 20229 / NCIMB 8711 / NCTC 7292 / S-41): fni, Isopentenyl-diphosphate delta-isomerase (Q49ZS3; by sequence model)
- Streptococcus gordonii (strain Challis / ATCC 35105 / BCRC 15272 / CH1 / DL1 / V288): fni, Isopentenyl-diphosphate delta-isomerase (A8AUV1; by sequence model)
- Streptococcus mutans serotype c (strain ATCC 700610 / UA159): fni, Isopentenyl-diphosphate delta-isomerase (Q8DUI9; by sequence model)
- Streptococcus pneumoniae (strain 70585): fni, Isopentenyl-diphosphate delta-isomerase (C1C5C3; by sequence model)
- Streptococcus pneumoniae (strain ATCC 700669 / Spain 23F-1): fni, Isopentenyl-diphosphate delta-isomerase (B8ZLF5; by sequence model)
- Streptococcus pneumoniae (strain ATCC BAA-255 / R6): fni, Isopentenyl-diphosphate delta-isomerase (Q8DR48; by sequence model)
- Streptococcus pneumoniae (strain CGSP14): fni, Isopentenyl-diphosphate delta-isomerase (B2ILS5; by sequence model)
- Streptococcus pneumoniae serotype 2 (strain D39 / NCTC 7466): fni, Isopentenyl-diphosphate delta-isomerase (Q04M86; by sequence model)
- Streptococcus pneumoniae serotype 4 (strain ATCC BAA-334 / TIGR4): fni, Isopentenyl-diphosphate delta-isomerase (Q97SH8; by sequence model)
- Streptococcus pyogenes serotype M1: fni, Isopentenyl-diphosphate delta-isomerase (P65103; by sequence model)
- Streptococcus pyogenes serotype M18 (strain MGAS8232): fni, Isopentenyl-diphosphate delta-isomerase (P65105; by sequence model)
- Streptococcus pyogenes serotype M28 (strain MGAS6180): fni, Isopentenyl-diphosphate delta-isomerase (Q48U28; by sequence model)
- Streptococcus pyogenes serotype M3 (strain ATCC BAA-595 / MGAS315): fni, Isopentenyl-diphosphate delta-isomerase (P0DB80; by sequence model)
- Streptococcus pyogenes serotype M3 (strain SSI-1): fni, Isopentenyl-diphosphate delta-isomerase (P0DB81; by sequence model)
- Streptococcus pyogenes serotype M6 (strain ATCC BAA-946 / MGAS10394): fni, Isopentenyl-diphosphate delta-isomerase (Q5XCM6; by sequence model)
- Streptomyces avermitilis (strain ATCC 31267 / DSM 46492 / JCM 5070 / NBRC 14893 / NCIMB 12804 / NRRL 8165 / MA-4680): idi, Isopentenyl-diphosphate Delta-isomerase (Q82MJ7; by sequence model)
- Streptomyces coelicolor (strain ATCC BAA-471 / A3(2) / M145): idi, Isopentenyl-diphosphate Delta-isomerase (Q9X7Q6; by sequence model)
- Streptomyces griseus subsp. griseus (strain JCM 4626 / CBS 651.72 / NBRC 13350 / KCC S-0626 / ISP 5235): idi, Isopentenyl-diphosphate Delta-isomerase (B1VTW2; by sequence model)
- Stutzerimonas stutzeri (strain A1501) (Pseudomonas stutzeri): fni, Isopentenyl-diphosphate delta-isomerase (A4VR98; by sequence model)
- Sulfurisphaera tokodaii (strain DSM 16993 / JCM 10545 / NBRC 100140 / 7) (Sulfolobus tokodaii): fni, Isopentenyl-diphosphate delta-isomerase (Q96YW9; by sequence model)
- Symbiobacterium thermophilum (strain DSM 24528 / JCM 14929 / IAM 14863 / T): fni, Isopentenyl-diphosphate delta-isomerase (Q67NT4; by sequence model)
- Synechococcus sp. (strain ATCC 27144 / PCC 6301 / SAUG 1402/1) (Anacystis nidulans): fni, Isopentenyl-diphosphate delta-isomerase (Q5N019; by sequence model)
- Synechocystis sp. (strain ATCC 27184 / PCC 6803 / Kazusa): fni, Isopentenyl-diphosphate delta-isomerase (P74287; by sequence model)
- Thermococcus kodakarensis (strain ATCC BAA-918 / JCM 12380 / KOD1) (Pyrococcus kodakaraensis (strain KOD1)): fni, Isopentenyl-diphosphate delta-isomerase (Q76CZ1; by sequence model)
- Thermococcus onnurineus (strain NA1): fni, Isopentenyl-diphosphate delta-isomerase (B6YST3; by sequence model)
- Thermococcus sibiricus (strain DSM 12597 / MM 739): fni, Isopentenyl-diphosphate delta-isomerase (C6A3U0; by sequence model)
- Thermoplasma acidophilum (strain ATCC 25905 / DSM 1728 / JCM 9062 / NBRC 15155 / AMRC-C165): fni, Isopentenyl-diphosphate delta-isomerase (Q9HLX2; by sequence model)
- Thermoplasma volcanium (strain ATCC 51530 / DSM 4299 / JCM 9571 / NBRC 15438 / GSS1): fni, Isopentenyl-diphosphate delta-isomerase (Q97CC2; by sequence model)
- Thermosynechococcus vestitus (strain NIES-2133 / IAM M-273 / BP-1): fni, Isopentenyl-diphosphate delta-isomerase (Q8DJ26; by sequence model)
- Trichormus variabilis (strain ATCC 29413 / PCC 7937) (Anabaena variabilis): fni, Isopentenyl-diphosphate delta-isomerase (Q3MAB0; by sequence model)
- Vibrio campbellii (strain ATCC BAA-1116): fni, Isopentenyl-diphosphate delta-isomerase (A7N787; by sequence model)
- Vibrio parahaemolyticus serotype O3:K6 (strain RIMD 2210633): fni, Isopentenyl-diphosphate delta-isomerase (Q87JH5; by sequence model)
- Xanthobacter versatilis: fni, Isopentenyl-diphosphate delta-isomerase (A7IMW3; by sequence model)

Literature: PMID:11158573, PMID:6351725, PMID:13792054
